Organism: Homo sapiens

Complexes listed under this subunit:
- SMRT-SKIP-CBF1 complex: RBPJ, [this subunit], NCOR2 [CORUM, Compleat; PMID 11509665]
- TCERG1, PLRG1, BUD31, MFAP1, [this subunit], EFTUD2, PRPF8, PRPF38A, ZMAT2, UBL5, CWC15, WBP11 [PDB; PDB:7abf]
- SNIP1/SkIP associated RNA-processing complex: [this subunit], SNIP1, PNN, BCLAF1, THRAP3 [ComplexPortal; PMID 18794151, 14755292]
- HT_DM_Cluster23: CDC40, GCFC2, BUD31, [this subunit], EFTUD2, PRPF8, CCDC12, SNRNP40, CRNKL1, XAB2, TFIP11, ISY1 x2, PAXBP1 [Compleat; PMID 22036573]
- spliceosomal complex: GEMIN2, PRPF4, PRPF3, PPIH, CDC40, SF3B1, WBP4, SNRNP200, BCAS2, SMNDC1, PRPF6, SLU7, HNRNPC, SNRPB2, SNRNP70, SNRPA, HNRNPA1, SNRPA1, SNRPB, LGALS3, HNRNPA2B1, U2AF2, RBMX, HNRNPM, RBM5, SNU13, GEMIN4, SNRPE, SNRPF, SNRPG, SNRPD2, SNRPD3, SNRPN, TXNL4A, U2AF1, AKAP17A, SF3A3, PPP1R8, SF3B2, [this subunit], DDX39B, DHX8, EFTUD2, RHEB, SF3B3, SF3B4, SF3A2, SF3A1, SF1, SMN1, HNRNPA1L2, PRPF38B, SUGP1, PRPF38A, GEMIN5, U2AF1L4, SREK1, GEMIN6, RBM17, PRPF18, WDR83, WAC, CRNKL1, API5, GEMIN7, CWC22, RBM28, GEMIN8, TXNL4B, TFIP11, DDX20, PTBP2, TTF2, SCAF8, STRAP, IVNS1ABP [Compleat; PMID 10197984, 19282290, 7935475, 7527560, 9696811, 7744013, 18951082, 9328476, 12169396, 10490618, 11991638, 10788320, 10610776, 9524131, 1533223, 15194481, 2531083, 9731529, 1701240, 9585501, 9570313, 8670905, 18593880, 2974536, 9233818, 11555636]

Subunit: SNW1